Caption: Nucleotide-linked sugars (not shown) are used to build the PG precursor lipid II and the O-antigen precursor Und-PP-O-antigen on the membrane-bound lipid carrier Und-P. The first Und-P glycosyltransferase in each respective pathway are MraY (not shown) and WecA. After each Und-PP-linked intermediate is synthesized in the inner leaflet of the cytoplasmic membrane, flippases MurJ and Wzk translocate them across the bilayer. At the periplasmic leaflet of the cytoplasmic membrane, the disaccharide-pentapeptide component of lipid II is used to build glycan chains that are crosslinked into the preexisting PG matrix, while the O polysaccharide portion of Und-PP-O-antigen is transferred onto LPS molecules by the WaaL ligase (not shown). After these steps, the lipid carrier is recycled (green dotted arrows). The O polysaccharide is composed of N-acetyl glucosamine (GlcNAc, grey hexagon labeled G), galactose (green squares), and fucose (orange triangles); the disaccharide in lipid II is composed of N-acetyl muramic acid (MurNAc, black hexagon labeled M) and GlcNAc (grey hexagon labeled G), while the pentapeptide is composed of L-Ala (light blue circle), D-Glu (green circle), meso-2,6-diaminopimelic acid (meso-A2pm, red circle) and two D-Ala (dark blue circle) residues.
Paper: The O-Antigen Flippase Wzk Can Substitute for MurJ in Peptidoglycan Synthesis in Helicobacter pylori and Escherichia coli. Wael Elhenawy, et al. PLoS One. 2016;11(8):e0161587. PMC4990322, Fig 1
Pathway figure: The O-Antigen Flippase Wzk Can Substitute for MurJ in Peptidoglycan Synthesis in Helicobacter pylori and Escherichia coli
